Regulon: SdhR regulon
Organism: Delftia acidovorans SPH-1
Source: RegPrecise 3
Regulator type: Transcription factor
Size: 13 genes in 3 operons
Method: comparative genomics reconstruction; positions are relative to the first gene's start codon
Biological process: Tricarboxylic acid cycle
Regulator family: GntR/Others
Regulator locus tag: Daci_2428
Regulog: SdhR - Comamonadaceae

Regulated operons:
- mdh-tam-citE-Aave_2209-acnB. Site: GATCATATCTTATATAAGACATAAGA at -157 (score 7.2). Genes: mdh (Daci_2429): Malate dehydrogenase (EC 1.1.1.37); tam (Daci_2430): Trans-aconitate 2-methyltransferase (EC 2.1.1.144); citE (Daci_2431): Citrate lyase beta chain (EC 4.1.3.6); Aave_2209 (Daci_2432): hypothetical protein; acnB (Daci_2433): Aconitate hydratase (EC 4.2.1.3).
- sdhR-sdhC-sdhD-sdhA-sdhB-COG2938-gltA. Site: TCTTATGTCTTATATAAGATATGATC at -87 (score 7.2). Genes: sdhR (Daci_2428): Transcriptional regulator of TCA cycle, GntR family; sdhC (Daci_2427): Succinate dehydrogenase cytochrome b-556 subunit; sdhD (Daci_2426): Succinate dehydrogenase hydrophobic membrane anchor protein; sdhA (Daci_2425): Succinate dehydrogenase flavoprotein subunit (EC 1.3.99.1); sdhB (Daci_2424): Succinate dehydrogenase iron-sulfur protein (EC 1.3.99.1); COG2938 (Daci_2423): succinate dehydrogenase iron-sulfur subunit; gltA (Daci_2422): Citrate synthase (si) (EC 2.3.3.1).
- aceA. Sites: AATTTAGTCTTGTATAAGACACAAGA at -31 (score 5.9); GATGAGGTCTTCTATAAGACTTAAAT at -1 (score 5.3). Genes: aceA (Daci_4617): Isocitrate lyase (EC 4.1.3.1).
